SORD (sorbitol dehydrogenase)
Signalling relations curated in SPIKE. Organism: Homo sapiens.

- Upstream: MYC activates (+) SORD by transcription regulation. MYC putative target genes [Zeller 2006, PMID 17093053]
- Interacts with: TNIK (Y2H) [PMID 17145710]; CSH1 (Y2H) [PMID 17145710]; SORD (Y2H) [PMID 16189514]; SORD (Y2H) [PMID 16189514]